Reaction: cyanide + Isophthaldehyde = (2S)-Hydroxy-(3-formylphenyl)acetonitrile
Not balanced or not checked.
Compounds:
- cyanide (MNXM1107738; chebi:17514), CN, charge -1, SMILES [C-]#N
- Isophthaldehyde (MNXM1133019; sabiorkM:31475), C8H6O2, charge 0, SMILES O=CC1=CC=CC(C=O)=C1
- (2S)-Hydroxy-(3-formylphenyl)acetonitrile (MNXM1137221; sabiorkM:31476)

The same reaction in each source database:
- SABIO-RK: Cyanide + Isophthaldehyde = (2S)-Hydroxy-(3-formylphenyl)acetonitrile

Names: (S)-hydroxynitrile lyase
EC numbers: 4.1.2.47 ((S)-hydroxynitrile lyase)
Source identifiers: SABIO-RK 15363
MetaNetX MNXR194823
